pax1b (ZFIN:ZDB-GENE-060503-372)
Organism: Danio rerio
Type: Gene Ontology causal activity model

Annotated activities:
- pax1b acts causally upstream of or within pectoral fin development [mutant phenotype: PMID 25197636]
- pax1b acts causally upstream of or within embryonic skeletal system development [mutant phenotype: PMID 24463529]
- pax1b has protein binding [physical interaction: PMID 25197636]